Nisoldipine
organism not stated, Comparative Toxicogenomics Database, MeSH D015737

Effects on cell and tissue processes:
- Nisoldipine inhibits the reaction [NPY protein results in increased vasoconstriction], in Blood Vessels (PMID 2802259)
